Relations of Homo sapiens NEUROG2 in Comparative Toxicogenomics Database, through Pathway Commons
Pathway Commons computed the links between genes from records about chemicals. Many just mean that two genes share a chemical or a treatment in the cited papers.

NEUROG2 has its expression controlled by BMP4 [PMID 34480604]; EGF [PMID 34480604]; FGF2 [PMID 34480604]; INHBA [PMID 34480604].
NEUROG2 is affected by 5-fluorouracil [PMID 31711903]; CHIR 99021 [PMID 31711903, 34480604]; Doxylamine succinate [PMID 31711903]; L-ascorbic acid 2-phosphate [PMID 34480604]; Lactic Acid [PMID 30851411]; N(alpha)-methyl-L-tryptophan [PMID 31054353]; Securinine [PMID 32662633]; XAV939 [PMID 34480604]; abacavir [PMID 31711903]; acrylamide [PMID 32763439]; aflatoxin B1 [PMID 27153756]; all-trans-retinoic acid [PMID 23724009, 31711903]; arsenite(3-) [PMID 23974009]; benzo[a]pyrene [PMID 27901495]; bis(2-ethylhexyl) phthalate [PMID 31163220]; caffeine [PMID 31711903]; dabigatran [PMID 31711903]; ethylene glycol [PMID 31711903]; ethylparaben [PMID 37690743]; folic acid [PMID 34742744]; isotretinoin [PMID 31711903]; leflunomide [PMID 28988120]; methanol [PMID 31711903]; methylisothiazolinone [PMID 31629900]; mono(2-ethylhexyl) phthalate [PMID 31711903].
NEUROG2 is affected by nilotinib [PMID 31711903]; phenytoin [PMID 31711903]; sodium arsenite [PMID 22641621, 25879800]; thalidomide [PMID 31711903]; valproic acid [PMID 29154799, 31711903].